Proposed model for the molecular mechanism of SlMIXTA‐like mediated primary metabolic regulation in tomato
Trichome regulator SlMIXTA‐like directly manipulates primary metabolism in tomato fruit. Shiyu Ying, et al. Plant Biotechnol J. 2020 Feb;18(2):354-363. PMC6953195, F7

Proposed model for the molecular mechanism of SlMIXTA‐like mediated primary metabolic regulation in tomato. SlMIXTA‐like directly binds to proSlDAHPS to induce its expression. Enhanced DAHPS activities direct carbon flux towards shikimate pathway and downstream phenylpropanoid pathway.
